# pdgy, pudgy (Drosophila melanogaster)

Lipid-related gene in the LIPID MAPS Proteome Database (LMP008836). Gene ID 32426. UniProt Q9VXZ8.

Synonyms: BcDNA:GH02901; CG9009; Dmel\CG9009
Map Location: 13A1-13A1
GO function: long-chain fatty acid-CoA ligase activity (IEA)
GO process: acyl-CoA biosynthetic process (IDA); fatty acid catabolic process (IDA); negative regulation of insulin receptor signaling pathway (IDA); triglyceride catabolic process (IDA)
Domains: AMP-binding enzyme C-terminal domain; AMP-binding, conserved site; AMP-dependent synthetase/ligase